Pyrimidine biosynthesis in P. falciparum
Genetic analysis of pyrimidine biosynthetic enzymes in Plasmodium falciparum. Krithika Rajaram, et al. bioRxiv. 2025 Dec 01;NA(NA). PMC12697248, F1

This figure illustrates the enzymatic reactions involved in the de novo biosynthesis of pyrimidines in P. falciparum. The pathway begins with the conversion of glutamine and bicarbonate into carbamoyl phosphate by the enzyme carbamoyl phosphate synthetase II (PfCPSII). Subsequent steps catalyzed by aspartate transcarbamoylase (PfATC) and dihydroorotase (PfDHO) lead to the formation of dihydroorotate. Dihydroorotate is then oxidized to orotate by dihydroorotate dehydrogenase (PfDHODH), a mitochondrial enzyme that can be inhibited by a class of triazolopyrimidine compounds including DSM1 (20). Orotate is subsequently converted to orotidine-5’-monophosphate (OMP) by orotate phosphoribosyltransferase (PfOPRT), and OMP is decarboxylated to uridine 5’-monophosphate (UMP) by orotidine-5’-monophosphate decarboxylase (PfODC). UMP is a precursor for the synthesis of all pyrimidine nucleotides, which are essential for DNA and RNA synthesis

Text mining of the figure suggests these Homo sapiens genes: ATP8A2, WDTC1, ATM, SRSF8, ODC1, UMPS, SLC25A21
